Type: synthetic organic

Targets:
1. Janus kinase 1 [JAK1] (inhibitor, inhibition; pIC50 7.7; human)
2. Janus kinase 2 [JAK2] (inhibitor, inhibition; pIC50 7.3; human)
3. Janus kinase 3 [JAK3] (inhibitor, inhibition; pIC50 6.7; human)
4. tyrosine kinase 2 [TYK2] (inhibitor, inhibition; pIC50 8.7; human)

Ligand: SDC-1801